Organism: Thermofilum pendens (strain DSM 2475 / Hrk 5)

Sub-pathway: (S)-dihydroorotate from bicarbonate
Step 2 of 3: Aspartate carbamoyltransferase catalytic subunit, gene pyrB (Tpen_1157), UniProt A1RZC5, EC 2.1.3.2
  carbamoyl phosphate + L-aspartate = N-carbamoyl-L-aspartate + phosphate + H(+) [RHEA:20013]
  Function: Catalyzes the condensation of carbamoyl phosphate and aspartate to form carbamoyl aspartate and inorganic phosphate, the committed step in the de novo pyrimidine nucleotide biosynthesis pathway.
  Evidence for the pathway: by sequence model

Pathway: UMP biosynthesis via de novo pathway (pyrimidine metabolism) in Thermofilum pendens (strain DSM 2475 / Hrk 5).
